Compound: 8-Azaadenosine
KEGG compound C11265

Properties:
Formula: C9H12N6O4
Exact mass: 268.092
Mol weight: 268.2294

Classification:
Glycosides > N-glycosides

Cross-references:
CAS: 10299-44-2
PubChem: 13442
ChEBI: 2310
NIKKAJI: J81.484I
